Lipopolysaccharide biosynthesis in Xylella fastidiosa (strain Temecula1 / ATCC 700964)

Class: Bacterial outer membrane biogenesis

Member: 2-dehydro-3-deoxyphosphooctonate aldolase, gene kdsA (PD_0542), UniProt Q87DY7, EC 2.5.1.55
  D-arabinose 5-phosphate + phosphoenolpyruvate + H2O = 3-deoxy-alpha-D-manno-2-octulosonate-8-phosphate + phosphate [RHEA:14053]
  Location: Cytoplasm
  Evidence for the pathway: by sequence model
Member: 3-deoxy-manno-octulosonate cytidylyltransferase, gene kdsB (PD_1337), UniProt Q87BW1, EC 2.7.7.38
  3-deoxy-alpha-D-manno-oct-2-ulosonate + CTP = CMP-3-deoxy-beta-D-manno-octulosonate + diphosphate [RHEA:23448]
  Location: Cytoplasm
  Evidence for the pathway: by sequence model
